Entner Doudoroff pathway (BRENDA pathway; reactions matched in BKMS-react)

- glucose 1-dehydrogenase (NAD+) (EC 1.1.1.118); glucose 1-dehydrogenase (NADP+) (EC 1.1.1.119) [Homo sapiens DHDH; Mus musculus Dhdh]; aldose 1-dehydrogenase (NAD+) (EC 1.1.1.121); D-xylose 1-dehydrogenase (NADP+, D-xylono-1,5-lactone-forming) (EC 1.1.1.179) [Homo sapiens DHDH; Mus musculus Dhdh]; scyllo-inositol 2-dehydrogenase (NAD+) (EC 1.1.1.370) [Bacillus subtilis subsp. subtilis str. 168 iolX]; glucose 1-dehydrogenase [NAD(P)+] (EC 1.1.1.47) [Homo sapiens H6PD; Mus musculus H6pd; Escherichia coli K-12 ygfF; Bacillus subtilis subsp. subtilis str. 168 ycdF, gdh]: D-glucose + NAD+ = D-glucono-1,5-lactone + NADH + H+
   note: NADP+ (see R01521); natural substrates
   ids: KEGG R00300,R01520; MetaCyc GLUCOSE-1-DEHYDROGENASE-NAD+-RXN,GLUCOSE-1-DEHYDROGENASE-RXN_WOP; SABIO-RK 1689,19; BRENDA BR29183,BS355809
- glucose 1-dehydrogenase (NADP+) (EC 1.1.1.119) [Homo sapiens DHDH; Mus musculus Dhdh]; D-xylose 1-dehydrogenase (NADP+, D-xylono-1,5-lactone-forming) (EC 1.1.1.179) [Homo sapiens DHDH; Mus musculus Dhdh]; aldose 1-dehydrogenase [NAD(P)+] (EC 1.1.1.359); glucose/galactose 1-dehydrogenase (EC 1.1.1.360); D-xylose 1-dehydrogenase (NADP+, D-xylono-1,4-lactone-forming) (EC 1.1.1.424); glucose 1-dehydrogenase [NAD(P)+] (EC 1.1.1.47) [Homo sapiens H6PD; Mus musculus H6pd; Escherichia coli K-12 ygfF; Bacillus subtilis subsp. subtilis str. 168 ycdF, gdh]; trans-1,2-dihydrobenzene-1,2-diol dehydrogenase (EC 1.3.1.20) [Homo sapiens AKR1C1, AKR1C2, DHDH; Mus musculus Dhdh]: D-glucose + NADP+ = D-glucono-1,5-lactone + NADPH + H+
   note: NAD+ (see R01520); natural substrates
   ids: KEGG R01521,R07147; MetaCyc GLUCOSE-1-DEHYDROGENASE-NADP+-RXN,GLUCOSE-1-DEHYDROGENASE-RXN; SABIO-RK 1690,7782; BRENDA BR29184,BS355808
- phosphogluconate dehydratase (EC 4.2.1.12) [Escherichia coli K-12 edd]: 6-phospho-D-gluconate = 2-dehydro-3-deoxy-6-phospho-D-gluconate + H2O
   note: natural substrates
   ids: KEGG R02036; MetaCyc PGLUCONDEHYDRAT-RXN; BRENDA BR3385
- glyceraldehyde dehydrogenase (FAD-containing) (EC 1.2.99.8): D-glyceraldehyde + H2O + acceptor = D-glycerate + reduced acceptor
   note: natural substrates, generic
   ids: MetaCyc GLYCERALDEHYDE-DEHYDRO-RXN; BRENDA BR50390
- aldehyde ferredoxin oxidoreductase (EC 1.2.7.5); glyceraldehyde-3-phosphate dehydrogenase (ferredoxin) (EC 1.2.7.6): glyceraldehyde + H2O + oxidized ferredoxin = glycerate + H+ + reduced ferredoxin
   note: natural substrates
   ids: BRENDA BS359393
- gluconolactonase (EC 3.1.1.17) [Homo sapiens RGN; Mus musculus Rgn]; dihydrocoumarin hydrolase (EC 3.1.1.35): D-glucono-1,5-lactone + H2O = D-gluconate
   note: natural substrates
   ids: KEGG R01519; MetaCyc GLUCONOLACT-RXN; BRENDA BR10647
- 2-dehydro-3-deoxy-phosphogluconate aldolase (EC 4.1.2.14) [Escherichia coli K-12 eda; Bacillus subtilis subsp. subtilis str. 168 kdgA]; 2-dehydro-3-deoxyglucarate aldolase (EC 4.1.2.20) [Escherichia coli K-12 garL]; 2-dehydro-3-deoxy-D-gluconate aldolase (EC 4.1.2.51) [Escherichia coli K-12 yagE]; 2-dehydro-3-deoxy-phosphogluconate/2-dehydro-3-deoxy-6-phosphogalactonate aldolase (EC 4.1.2.55): 2-dehydro-3-deoxy-6-phospho-D-gluconate = pyruvate + D-glyceraldehyde 3-phosphate
   note: natural substrates
   ids: KEGG R05605; MetaCyc KDPGALDOL-RXN; BRENDA BR345,BS416125
- glycerate 2-kinase (EC 2.7.1.165) [Escherichia coli K-12 garK]: ATP + D-glycerate = ADP + 2-phospho-D-glycerate
   note: natural substrates
   ids: KEGG R08572; MetaCyc GKI-RXN; SABIO-RK 11393; BRENDA BR48991
- gluconate/galactonate dehydratase (EC 4.2.1.140); gluconate dehydratase (EC 4.2.1.39); xylonate dehydratase (EC 4.2.1.82) [Escherichia coli K-12 yagF, yjhG]; dihydroxy-acid dehydratase (EC 4.2.1.9) [Saccharomyces cerevisiae S288C ILV3; Escherichia coli K-12 ilvD; Arabidopsis thaliana DHAD; Bacillus subtilis subsp. subtilis str. 168 ilvD]: D-gluconate = 2-dehydro-3-deoxy-D-gluconate + H2O
   note: natural substrates
   ids: KEGG R01538; MetaCyc GLUCONATE-DEHYDRATASE-RXN; SABIO-RK 1703; BRENDA BR418
- glyceraldehyde-3-phosphate dehydrogenase (phosphorylating) (EC 1.2.1.12) [Homo sapiens GAPDHS, GAPDH; Mus musculus Gapdhs, Gapdh; Saccharomyces cerevisiae S288C TDH1, TDH2, TDH3; Escherichia coli K-12 gapA; Arabidopsis thaliana GAPC1, GAPC2, GAPCP1, GAPCP2; Bacillus subtilis subsp. subtilis str. 168 gapA]; aldehyde dehydrogenase (NAD+) (EC 1.2.1.3) [Homo sapiens ALDH1A1, ALDH1B1, ALDH3A2, ALDH3B2, ALDH7A1, ALDH9A1, ALDH2; Mus musculus Aldh1a1, Aldh1a7, Aldh1b1, Aldh3a2, Aldh3b2, Aldh3b3, Aldh7a1, Aldh9a1, Aldh2; Saccharomyces cerevisiae S288C ALD2, ALD3, HFD1; Arabidopsis thaliana ALDH22A1, ALDH2B4, ALDH2B7, ALDH2C4, ALDH3F1, ALDH3H1, ALDH3I1, ALDH7B4; Bacillus subtilis subsp. subtilis str. 168 ywdH, aldX, dhaS, aldY]; aldehyde dehydrogenase [NAD(P)+] (EC 1.2.1.5) [Homo sapiens ALDH3A1, ALDH3B1; Mus musculus Aldh3a1, Aldh3b1; Saccharomyces cerevisiae S288C ALD4]; L-glutamate gamma-semialdehyde dehydrogenase (EC 1.2.1.88) [Homo sapiens ALDH4A1; Mus musculus Aldh4a1; Saccharomyces cerevisiae S288C PUT2; Escherichia coli K-12 putA; Arabidopsis thaliana ALDH12A1; Bacillus subtilis subsp. subtilis str. 168 putC, rocA]; glyceraldehyde-3-phosphate dehydrogenase (NADP+) (EC 1.2.1.9) [Arabidopsis thaliana ALDH11A3]; glyceraldehyde-3-phosphate dehydrogenase [NAD(P)+] (EC 1.2.1.90): D-glyceraldehyde 3-phosphate + NAD+ + H2O = 3-phospho-D-glycerate + NADH + 2 H+
   note: natural substrates
   ids: MetaCyc RXN-15754_WOP,RXN-3443; SABIO-RK 12200,13347; BRENDA BR51101_WOP,BS231511
- phosphoglycerate mutase (2,3-diphosphoglycerate-dependent) (EC 5.4.2.11) [Homo sapiens PGAM1, PGAM2, PGAM4, BPGM; Mus musculus Pgam1, Pgam2, Bpgm; Saccharomyces cerevisiae S288C GPM1, GPM2, GPM3; Escherichia coli K-12 gpmA; Arabidopsis thaliana gpmA1, gpmA2]; phosphoglycerate mutase (2,3-diphosphoglycerate-independent) (EC 5.4.2.12) [Escherichia coli K-12 gpmI; Arabidopsis thaliana PGM1, PGM2; Bacillus subtilis subsp. subtilis str. 168 gpmI]: 2-phospho-D-glycerate = 3-phospho-D-glycerate
   note: natural substrates
   ids: KEGG R01518; MetaCyc 3PGAREARR-RXN,RXN-15513; SABIO-RK 7641; BRENDA BR17
- 2-dehydro-3-deoxyglucono/galactono-kinase (EC 2.7.1.178); 2-dehydro-3-deoxygluconokinase (EC 2.7.1.45) [Escherichia coli K-12 kdgK; Bacillus subtilis subsp. subtilis str. 168 kdgK]; dehydrogluconokinase (EC 2.7.1.13): ATP + 2-dehydro-3-deoxy-D-gluconate = ADP + 2-dehydro-3-deoxy-6-phospho-D-gluconate
   note: natural substrates
   ids: KEGG R01541; MetaCyc DEOXYGLUCONOKIN-RXN; SABIO-RK 1705; BRENDA BR47415
- 2-dehydro-3-deoxy-phosphogluconate aldolase (EC 4.1.2.14) [Escherichia coli K-12 eda; Bacillus subtilis subsp. subtilis str. 168 kdgA]; 2-dehydro-3-deoxyglucarate aldolase (EC 4.1.2.20) [Escherichia coli K-12 garL]; 2-dehydro-3-deoxy-D-gluconate aldolase (EC 4.1.2.51) [Escherichia coli K-12 yagE]; 2-dehydro-3-deoxy-phosphogluconate/2-dehydro-3-deoxy-6-phosphogalactonate aldolase (EC 4.1.2.55): 2-dehydro-3-deoxy-D-gluconate = pyruvate + D-glyceraldehyde
   note: natural substrates
   ids: KEGG R08570; MetaCyc DHDOGALDOL-RXN; SABIO-RK 13633,7075,7705; BRENDA BR50471,BS416127,BS421265
- aminobutyraldehyde dehydrogenase (EC 1.2.1.19) [Homo sapiens ALDH1A1, ALDH9A1, ALDH2; Mus musculus Aldh1a1, Aldh9a1, Aldh2; Escherichia coli K-12 patD, puuC; Arabidopsis thaliana ALDH10A8, ALDH10A9]; 2,5-dioxovalerate dehydrogenase (EC 1.2.1.26) [Bacillus subtilis subsp. subtilis str. 168 gucD]; aldehyde dehydrogenase (NADP+) (EC 1.2.1.4) [Saccharomyces cerevisiae S288C ALD5, ALD6; Escherichia coli K-12 aldB]; aldehyde dehydrogenase [NAD(P)+] (EC 1.2.1.5) [Homo sapiens ALDH3A1, ALDH3B1; Mus musculus Aldh3a1, Aldh3b1; Saccharomyces cerevisiae S288C ALD4]; betaine-aldehyde dehydrogenase (EC 1.2.1.8) [Homo sapiens ALDH7A1; Mus musculus Aldh7a1; Escherichia coli K-12 betA, betB; Arabidopsis thaliana ALDH10A8, ALDH10A9; Bacillus subtilis subsp. subtilis str. 168 gbsA]; D-glyceraldehyde dehydrogenase (NADP+) (EC 1.2.1.89): D-glyceraldehyde + NADP+ + H2O = D-glycerate + NADPH + H+
   note: natural substrates
   ids: MetaCyc RXN-15115; SABIO-RK 7330; BRENDA BR50850,BS287728
Gene names in square brackets are Swiss-Prot proteins with that EC number.